Ortholog: 3,4-dihydroxy 2-butanone 4-phosphate synthase / GTP cyclohydrolase II
KEGG ortholog K14652
Symbol: ribBA
EC: 4.1.99.12, 3.5.4.25

## Reactions catalysed
* GTP + 4 H2O <=> Formate + 2,5-Diamino-6-(5-phospho-D-ribosylamino)pyrimidin-4(3H)-one + 2 Orthophosphate (R00425)
* D-Ribulose 5-phosphate <=> L-3,4-Dihydroxybutan-2-one 4-phosphate + Formate (R07281)

## Pathways
* Riboflavin metabolism (map00740)
* Folate biosynthesis (map00790)
* Metabolic pathways (map01100)
* Biosynthesis of secondary metabolites (map01110)
* Biosynthesis of cofactors (map01240)

## Modules
* Riboflavin biosynthesis, plants and bacteria, GTP => riboflavin/FMN/FAD (M00125)
* Tetrahydrofolate biosynthesis, mediated by ribA and trpF, GTP => THF (M00840)

## Functional classification
* Enzymes > 3. Hydrolases > 3.5  Acting on carbon-nitrogen bonds, other than peptide bonds > 3.5.4  In cyclic amidines > 3.5.4.25  GTP cyclohydrolase II
* Enzymes > 4. Lyases > 4.1  Carbon-carbon lyases > 4.1.99  Other carbon-carbon lyases > 4.1.99.12  3,4-dihydroxy-2-butanone-4-phosphate synthase

## Genes in model organisms
* Arabidopsis thaliana (thale cress): RIBA2, RIBA3, GCH
* Bacillus subtilis subsp. subtilis 168: ribA
* Oryza sativa japonica (Japanese rice): OsJ_07218, OsJ_18816, OsJ_27700
* Mycobacterium tuberculosis H37Rv: ribA2, ribA1
* Pseudomonas aeruginosa PAO1: ribB
* Synechocystis sp. PCC 6803: ribA

## Cross-references
* COG: COG0108 COG0807
* GO: 0008686 0003935

## References
* Herz S et al. Biosynthesis of riboflavin in plants. The ribA gene of Arabidopsis thaliana specifies a bifunctional GTP cyclohydrolase II/3,4-dihydroxy-2-butanone 4-phosphate synthase. Phytochemistry 53:723-31 (2000) doi:10.1016/S0031-9422(00)00013-3
* Vitreschak AG et al. Regulation of riboflavin biosynthesis and transport genes in bacteria by transcriptional and translational attenuation. Nucleic Acids Res 30:3141-51 (2002) doi:10.1093/nar/30.14.3141
